Pathway figure: Cardiovascular informatics: building a bridge to data harmony
Paper: Cardiovascular informatics: building a bridge to data harmony. John Harry Caufield, et al. Cardiovasc Res. 2022 Feb;118(3):732-745. PMC9020200, F3
Automatic matches of the figure's words to Homo sapiens gene names (unchecked): PACSIN1, RAPGEF2, HSPA9, TMEM11, SP1, SAMM50

Caption: Segments of a knowledge graph containing relationships in metabolic and CV disease. (A) An example is shown using a knowledge graph to illustrate five types of concepts (colored shapes) along with their relationships (lines denoting their relationships). A knowledge graph is constructed through information extraction from biomedical literature available in PubMed and from established knowledgebases (e.g. protein–protein interactions from IntAct and tissue-specific SNPs from the GTEx database). Relationships are data type specific, e.g. a protein connected to a pathway (here, from the Reactome knowledgebase) indicates the protein participates in the pathway. (B) A more complex KG, consisting of >5700 aggregated concepts and >21 000 relationships with respect to SNPs, proteins, and pathways.
